ERCC4/ERCC1
Type: complex
Organism: Homo sapiens
Identifier: SIGNOR-C50
Members: ERCC1, ERCC4

Curated causal relations that act on it:
- SLX4 (Structure-specific endonuclease subunit SLX4) up-regulates ERCC4/ERCC1 (complex) by binding.
  Evidence (PMID 24726326; Homo sapiens): Slx4 is a tumor suppressor that stimulates the activity of the nuclease xpf-ercc1 in dna crosslink repair.
- USP45 (Ubiquitin carboxyl-terminal hydrolase 45) up-regulates the activity of ERCC4/ERCC1 (complex) by deubiquitination.
  Evidence (PMID 25538220; Homo sapiens, U2-OS cell): USP45 associates with the ERCC1–XPF endonuclease. USP45 interacts specifically with ERCC1–XPF via its N-terminal 61 residues. USP45 deubiquitylates ERCC1. USP45 promotes survival of cells exposed to agents that induce DNA damage responses controlled by ERCC1–XPF endonuclease
- ERCC1 (DNA excision repair protein ERCC-1) is a component of ERCC4/ERCC1 (complex).
  Evidence (PMID 16338413; Homo sapiens): Human ercc1/xpf interaction domains reveals a complementary role for the two proteins in nucleotide excision repair.
- ERCC4 (DNA repair endonuclease XPF) is a component of ERCC4/ERCC1 (complex).
  Evidence (PMID 16338413; Homo sapiens): Human ercc1/xpf interaction domains reveals a complementary role for the two proteins in nucleotide excision repair.